One subsystem of iUTI89_1310, a genome-scale metabolic model of Escherichia coli UTI89: 271 reactions and 6 genes (part 1 of 2).

reaction | equation | compartment | EC | gene rule | PMID
23cAMP transport via diffusion (extracellular to periplasm) | 2',3'-Cyclic AMP [extracellular space] <=> 2',3'-Cyclic AMP [periplasm] | several | - | phoE or ompF or ompN or ompC | -
23cCMP transport via diffusion (extracellular to periplasm) | 2',3'-Cyclic CMP [extracellular space] <=> 2',3'-Cyclic CMP [periplasm] | several | - | phoE or ompF or ompN or ompC | -
23cGMP transport via diffusion (extracellular to periplasm) | 2',3'-Cyclic GMP [extracellular space] <=> 2',3'-Cyclic GMP [periplasm] | several | - | phoE or ompF or ompN or ompC | -
23cUMP transport via diffusion (extracellular to periplasm) | 2',3'-Cyclic UMP [extracellular space] <=> 2',3'-Cyclic UMP [periplasm] | several | - | phoE or ompF or ompN or ompC | -
2,3-diaminopropionate transport via diffusion | 2,3-diaminopropionate [extracellular space] <=> 2,3-diaminopropionate [periplasm] | several | - | phoE or ompF or ompN or ompC | -
Meso-2,6-Diaminoheptanedioate transport via diffusion (extracellular to periplasm) | Meso-2,6-Diaminoheptanedioate [extracellular space] <=> Meso-2,6-Diaminoheptanedioate [periplasm] | several | - | phoE or ompF or ompN or ompC | -
Dihydroxyphenylacetaldehyde transport via diffusion (extracellular to periplasm) | 3,4-Dihydroxyphenylacetaldehyde [extracellular space] <=> 3,4-Dihydroxyphenylacetaldehyde [periplasm] | several | - | phoE or ompF or ompN or ompC | -
3AMP transport via diffusion (extracellular to periplasm) | 3 AMP [extracellular space] <=> 3 AMP [periplasm] | several | - | phoE or ompF or ompN or ompC | -
3CMP transport via diffusion (extracellular to periplasm) | 3 CMP [extracellular space] <=> 3 CMP [periplasm] | several | - | phoE or ompF or ompN or ompC | -
(R)-Propane-1,2-diol transport via diffusion (extracellular to periplasm) | (R)-Propane-1,2-diol [extracellular space] <=> (R)-Propane-1,2-diol [periplasm] | several | - | phoE or ompF or ompN or ompC | -
(S)-Propane-1,2-diol transport via diffusion (extracellular to periplasm) | (S)-Propane-1,2-diol [extracellular space] <=> (S)-Propane-1,2-diol [periplasm] | several | - | phoE or ompF or ompN or ompC | -
3GMP transport via diffusion (extracellular to periplasm) | Guanosine 3 phosphate [extracellular space] <=> Guanosine 3 phosphate [periplasm] | several | - | ompF or ompN or ompC or phoE | -
5-Dehydro-D-gluconate transport via diffusion (extracellular to periplasm) | 5-Dehydro-D-gluconate [extracellular space] <=> 5-Dehydro-D-gluconate [periplasm] | several | - | phoE or ompF or ompC or ompN | -
3-hydroxypropionate transport via diffusion (extracellular to periplasm) | 3-Hydroxypropanoate [extracellular space] <=> 3-Hydroxypropanoate [periplasm] | several | - | ompN or ompF or ompC or phoE | -
5-Methylthio-D-ribose transport via proton diffusion (extracellular to periplasm) | 5-Methylthio-D-ribose [extracellular space] <=> 5-Methylthio-D-ribose [periplasm] | several | - | ompN or ompF or ompC or phoE | -
4-aminobutyrate transport via diffusion (extracellular to periplasm) | 4-Aminobutanoate [extracellular space] <=> 4-Aminobutanoate [periplasm] | several | - | phoE or ompF or ompN or ompC | -
LalaDgluMdap (tripeptide) transport via diffusion (extracellular to periplasm) | L-alanine-D-glutamate-meso-2,6-diaminoheptanedioate [extracellular space] <=> L-alanine-D-glutamate-meso-2,6-diaminoheptanedioate [periplasm] | several | - | phoE or ompF or ompN or ompC | -
3UMP transport via diffusion (extracellular to periplasm) | 3 UMP [extracellular space] <=> 3 UMP [periplasm] | several | - | phoE or ompF or ompN or ompC | -
Acetoacetate transport via diffusion (extracellular to periplasm) | Acetoacetate [extracellular space] <=> Acetoacetate [periplasm] | several | - | phoE or ompF or ompN or ompC | -
4-hydroxyphenylacetaldehyde transport via diffusion (extracellular to periplasm) | 4-Hydroxyphenylacetaldehyde [extracellular space] <=> 4-Hydroxyphenylacetaldehyde [periplasm] | several | - | phoE or ompF or ompN or ompC | -
Acetaldehyde transport via diffusion (extracellular to periplasm) | Acetaldehyde [extracellular space] <=> Acetaldehyde [periplasm] | several | - | phoE or ompF or ompN or ompC | -
LalaDgluMdapDala (pentapeptide) transport via diffusion (extracellular to periplasm) | L-alanine-D-glutamate-meso-2,6-diaminoheptanedioate-D-alanine [extracellular space] <=> L-alanine-D-glutamate-meso-2,6-diaminoheptanedioate-D-alanine [periplasm] | several | - | phoE or ompF or ompN or ompC | -
N-acetyl-D-galactosamine 1-phosphate transport via diffusion (extracellular to periplasm) | N-Acetyl-D-galactosamine 1-phosphate [extracellular space] <=> N-Acetyl-D-galactosamine 1-phosphate [periplasm] | several | - | phoE or ompF or ompN or ompC | -
N-acetyl-D-galactosamine transport via diffusion (extracellular to periplasm) | N-Acetyl-D-galactosamine [extracellular space] <=> N-Acetyl-D-galactosamine [periplasm] | several | - | phoE or ompF or ompN or ompC | -
N-acetyl-D-glucosamine 1-phosphate transport via diffusion (extracellular to periplasm) | N-Acetyl-D-glucosamine 1-phosphate [extracellular space] <=> N-Acetyl-D-glucosamine 1-phosphate [periplasm] | several | - | phoE or ompF or ompN or ompC | -
N-acetyl-D-mannosamine transport via diffusion (extracellular to periplasm) | N-Acetyl-D-mannosamine [extracellular space] <=> N-Acetyl-D-mannosamine [periplasm] | several | - | phoE or ompF or ompN or ompC | -
N-Acetyl-D-glucosamine transport via diffusion (extracellular to periplasm) | N-Acetyl-D-glucosamine [extracellular space] <=> N-Acetyl-D-glucosamine [periplasm] | several | - | phoE or ompF or ompN or ompC | -
N-acetylmuramate transport via diffusion (extracellular to periplasm) | N-Acetylmuramate [extracellular space] => N-Acetylmuramate [periplasm] | several | - | phoE or ompF or ompN or ompC | -
O-Acetyl-L-serine transport via diffusion (extracellular to periplasm) | O-Acetyl-L-serine [extracellular space] <=> O-Acetyl-L-serine [periplasm] | several | - | ompN or ompC or phoE or ompF | -
Agmatine transport via diffusion (extracellular to periplasm) | Agmatine [extracellular space] <=> Agmatine [periplasm] | several | - | phoE or ompF or ompN or ompC | -
Acetate transport via diffusion (extracellular to periplasm) | Acetate [extracellular space] <=> Acetate [periplasm] | several | - | phoE or ompF or ompN or ompC | -
Adenine transport via diffusion (extracellular to periplasm) | Adenine [extracellular space] <=> Adenine [periplasm] | several | - | phoE or ompF or ompN or ompC | -
Alpha-ketoglutarate transport via diffusion (extracellular to periplasm) | 2-Oxoglutarate [extracellular space] <=> 2-Oxoglutarate [periplasm] | several | - | phoE or ompF or ompN or ompC | -
L-alanine transport via diffusion (extracellular to periplasm) | L-Alanine [extracellular space] <=> L-Alanine [periplasm] | several | - | phoE or ompF or ompN or ompC | -
D-alanyl-D-alanine (DalaDala) transport via diffusion (extracellular to periplasm) | D-Alanyl-D-alanine [extracellular space] <=> D-Alanyl-D-alanine [periplasm] | several | - | phoE or ompF or ompN or ompC | -
Allantoin transport via diffusion (extracellular to periplasm) | Allantoin [extracellular space] <=> Allantoin [periplasm] | several | - | phoE or ompF or ompN or ompC | -
Allose transport via diffusion (extracellular to periplasm) | D-Allose [extracellular space] <=> D-Allose [periplasm] | several | - | phoE or ompF or ompN or ompC | -
Arbutin transport via diffusion (extracellular to periplasm) | Arbutin [extracellular space] => Arbutin [periplasm] | several | - | ompC or ompN or phoE or ompF | -
L-arabinose transport via diffusion (extracellular to periplasm) | L-Arabinose [extracellular space] <=> L-Arabinose [periplasm] | several | - | phoE or ompF or ompN or ompC | -
AMP transport via diffusion (extracellular to periplasm) | AMP [extracellular space] <=> AMP [periplasm] | several | - | ompC or ompF or ompN or phoE | -
GlcNAc-anhMurNAc transport via diffusion (extracellular to periplasm) | N-Acetyl-D-glucosamine(anhydrous)N-Acetylmuramic acid [extracellular space] <=> N-Acetyl-D-glucosamine(anhydrous)N-Acetylmuramic acid [periplasm] | several | - | phoE or ompF or ompN or ompC | -
L-arginine transport via diffusion (extracellular to periplasm) | L-Arginine [extracellular space] <=> L-Arginine [periplasm] | several | - | phoE or ompF or ompN or ompC | -
L-ascorbate transport via diffusion (extracellular to periplasm) | L-Ascorbate [extracellular space] <=> L-Ascorbate [periplasm] | several | - | phoE or ompF or ompN or ompC | -
L-asparagine transport via diffusion (extracellular to periplasm) | L-Asparagine [extracellular space] <=> L-Asparagine [periplasm] | several | - | phoE or ompF or ompN or ompC | -
Arsenite transport via diffusion (extracellular to periplasm) | Arsenite [extracellular space] <=> Arsenite [periplasm] | several | - | phoE or ompF or ompN or ompC | -
L-aspartate transport via diffusion (extracellular to periplasm) | L-Aspartate [extracellular space] <=> L-Aspartate [periplasm] | several | - | phoE or ompF or ompN or ompC | -
Beta-alanine transport via diffusion (extracellular to periplasm) | Beta-Alanine [extracellular space] <=> Beta-Alanine [periplasm] | several | - | phoE or ompF or ompN or ompC | -
Cadmium (Cd+2) transport via diffusion (extracellular to periplasm) | Cadmium [extracellular space] <=> Cadmium [periplasm] | several | - | phoE or ompF or ompN or ompC | -
Biotin transport via diffusion (extracellular to periplasm) | Biotin [extracellular space] <=> Biotin [periplasm] | several | - | ompC or ompN or phoE or ompF | -
Butanesulfonate transport via diffusion (extracellular to periplasm) | Butanesulfonate [extracellular space] <=> Butanesulfonate [periplasm] | several | - | phoE or ompF or ompN or ompC | -
Butyrate transport via diffusion (extracellular to periplasm) | Butyrate (n-C4:0) [extracellular space] <=> Butyrate (n-C4:0) [periplasm] | several | - | phoE or ompF or ompN or ompC | -
Calcium (Ca+2) transport via diffusion (extracellular to periplasm) | Calcium [extracellular space] <=> Calcium [periplasm] | several | 3.6.3.8 | phoE or ompF or ompN or ompC | -
L-Cysteinylglycine transport via diffusion (extracellular to periplasm) | Cys Gly [extracellular space] <=> Cys Gly [periplasm] | several | - | phoE or ompF or ompN or ompC | -
Choline transport via diffusion (extracellular to periplasm) | Choline [extracellular space] <=> Choline [periplasm] | several | - | phoE or ompF or ompN or ompC | -
Chloramphenicol transport via diffusion (extracellular to periplasm) | Chloramphenicol [extracellular space] <=> Chloramphenicol [periplasm] | several | - | ompN or ompC or ompF or phoE | -
Chitobiose transport via diffusion (extracellular to periplasm) | N,N'-diacetylchitobiose [extracellular space] <=> N,N'-diacetylchitobiose [periplasm] | several | - | ompC or ompF or ompN or phoE | -
Citrate transport via diffusion (extracellular to periplasm) | Citrate [extracellular space] <=> Citrate [periplasm] | several | - | phoE or ompF or ompN or ompC | -
Copper (Cu+1) transport via diffusion (extracellular to periplasm) | Cu+ [extracellular space] <=> Cu+ [periplasm] | several | - | phoE or ompF or ompN or ompC | -
Cyanide transport via diffusion (extracellular to periplasm) | Hydrogen cyanide [extracellular space] <=> Hydrogen cyanide [periplasm] | several | - | phoE or ompF or ompN or ompC | -
CO2 transport via diffusion (extracellular to periplasm) | CO2 [extracellular space] <=> CO2 [periplasm] | several | - | phoE or ompF or ompN or ompC | -
Cyanate transport via diffusion (extracellular to periplasm) | Cyanate [extracellular space] <=> Cyanate [periplasm] | several | - | phoE or ompF or ompN or ompC | -
D-cysteine transport via diffusion (extracellular to periplasm) | D-Cysteine [extracellular space] <=> D-Cysteine [periplasm] | several | - | phoE or ompF or ompN or ompC | -
L-cysteine transport via diffusion (extracellular to periplasm) | L-Cysteine [extracellular space] <=> L-Cysteine [periplasm] | several | - | phoE or ompF or ompN or ompC | -
Chloride (Cl-1) transport via diffusion (extracellular to periplasm) | Chloride [extracellular space] <=> Chloride [periplasm] | several | - | phoE or ompF or ompN or ompC | -
CMP transport via diffusion (extracellular to periplasm) | CMP [extracellular space] <=> CMP [periplasm] | several | - | phoE or ompF or ompN or ompC | -
Cobalt (Co+2) transport via diffusion (extracellular to periplasm) | Co2+ [extracellular space] <=> Co2+ [periplasm] | several | - | phoE or ompF or ompN or ompC | -
Cytidine transport via diffusion (extracellular to periplasm) | Cytidine [extracellular space] <=> Cytidine [periplasm] | several | - | phoE or ompF or ompN or ompC | -
D-lactate transport via diffusion (extracellular to periplasm) | D-Lactate [extracellular space] <=> D-Lactate [periplasm] | several | - | phoE or ompF or ompN or ompC | -
Decanoate transport via diffusion (extracellular to periplasm) | Decanoate (n-C10:0) [extracellular space] <=> Decanoate (n-C10:0) [periplasm] | several | - | phoE or ompF or ompN or ompC | -
DCMP transport via diffusion (extracellular to periplasm) | DCMP [extracellular space] <=> DCMP [periplasm] | several | - | phoE or ompF or ompN or ompC | -
2-dehydro-3-deoxy-D-gluconate transport via diffusion (extracellular to periplasm) | 2-Dehydro-3-deoxy-D-gluconate [extracellular space] <=> 2-Dehydro-3-deoxy-D-gluconate [periplasm] | several | - | ompF or ompN or ompC or phoE | -
D-Alanine transport via diffusion (extracellular to periplasm) | D-Alanine [extracellular space] <=> D-Alanine [periplasm] | several | - | phoE or ompF or ompN or ompC | -
DAMP transport via diffusion (extracellular to periplasm) | DAMP [extracellular space] <=> DAMP [periplasm] | several | - | phoE or ompF or ompN or ompC | -
DGMP transport via diffusion (extracellular to periplasm) | DGMP [extracellular space] <=> DGMP [periplasm] | several | - | phoE or ompF or ompN or ompC | -
Deoxyguanosine transport via diffusion (extracellular to periplasm) | Deoxyguanosine [extracellular space] <=> Deoxyguanosine [periplasm] | several | - | phoE or ompF or ompN or ompC | -
1,5-Diaminopentane transport via diffusion (extracellular to periplasm) | 1,5-Diaminopentane [extracellular space] <=> 1,5-Diaminopentane [periplasm] | several | - | phoE or ompF or ompN or ompC | -
Dihydroxyacetone transport via diffusion (extracellular to periplasm) | Dihydroxyacetone [extracellular space] <=> Dihydroxyacetone [periplasm] | several | - | phoE or ompF or ompN or ompC | -
Deoxyinosine transport via diffusion (extracellular to periplasm) | Deoxyinosine [extracellular space] <=> Deoxyinosine [periplasm] | several | - | phoE or ompF or ompN or ompC | -
Dimethyl sulfoxide transport via diffusion (extracellular to periplasm) | Dimethyl sulfoxide [extracellular space] <=> Dimethyl sulfoxide [periplasm] | several | - | phoE or ompF or ompN or ompC | -
Dimethyl sulfide transport via diffusion (extracellular to periplasm) | Dimethyl sulfide [extracellular space] <=> Dimethyl sulfide [periplasm] | several | - | phoE or ompF or ompN or ompC | -
Dopamine transport via diffusion (extracellular to periplasm) | Dopamine [extracellular space] <=> Dopamine [periplasm] | several | - | phoE or ompF or ompN or ompC | -
Doxorubicin transport via diffusion (extracellular to periplasm) | Doxorubicin [extracellular space] <=> Doxorubicin [periplasm] | several | - | ompN or ompC or ompF or phoE | -
DIMP transport via diffusion (extracellular to periplasm) | DIMP C10H12N4O7P [extracellular space] <=> DIMP C10H12N4O7P [periplasm] | several | - | phoE or ompF or ompN or ompC | -
D-serine transport via diffusion (extracellular to periplasm) | D-Serine [extracellular space] <=> D-Serine [periplasm] | several | - | phoE or ompF or ompN or ompC | -
DTMP transport via diffusion (extracellular to periplasm) | DTMP [extracellular space] <=> DTMP [periplasm] | several | - | phoE or ompF or ompN or ompC | -
DUMP transport via diffusion (extracellular to periplasm) | DUMP [extracellular space] <=> DUMP [periplasm] | several | - | phoE or ompF or ompN or ompC | -
D-carnitine transport via diffusion (extracellular to periplasm) | D-Carnitine [extracellular space] <=> D-Carnitine [periplasm] | several | - | ompN or ompC or ompF or phoE | -
Ethanolamine transport via diffusion (extracellular) | Ethanolamine [extracellular space] <=> Ethanolamine [periplasm] | several | - | phoE or ompF or ompN or ompC | -
Ethanesulfonate transport via diffusion (extracellular to periplasm) | Ethanesulfonate [extracellular space] <=> Ethanesulfonate [periplasm] | several | - | phoE or ompF or ompN or ompC | -
Ethanol transport via diffusion (extracellular to periplasm) | Ethanol [extracellular space] <=> Ethanol [periplasm] | several | - | phoE or ompF or ompN or ompC | -
Fructose 6-phosphate transport via diffusion (extracellular to periplasm) | D-Fructose 6-phosphate [extracellular space] <=> D-Fructose 6-phosphate [periplasm] | several | - | phoE or ompF or ompN or ompC | -
Formaldehyde transport via diffusion (extracellular to periplasm) | Formaldehyde [extracellular space] <=> Formaldehyde [periplasm] | several | - | phoE or ompF or ompN or ompC | -
L-carnitine transport via diffusion (extracellular to periplasm) | L-Carnitine [extracellular space] <=> L-Carnitine [periplasm] | several | - | phoE or ompF or ompN or ompC | -
Iron (III) transport via diffusion (extracellular to periplasm) | Iron (Fe3+) [extracellular space] <=> Iron (Fe3+) [periplasm] | several | - | phoE or ompF or ompN or ompC | -
Iron (II) transport via diffusion (extracellular to periplasm) | Fe2+ [extracellular space] <=> Fe2+ [periplasm] | several | - | phoE or ompF or ompN or ompC | -
Cytosine transport via diffusion (extracellular to periplasm) | Cytosine [extracellular space] <=> Cytosine [periplasm] | several | - | phoE or ompF or ompN or ompC | -
Fructoselysine transporter via diffusion (extracellular) | Fructoselysine [extracellular space] <=> Fructoselysine [periplasm] | several | - | phoE or ompF or ompN or ompC | -
D-fructuronate transport via diffusion (extracellular) | D-Fructuronate [extracellular space] <=> D-Fructuronate [periplasm] | several | - | phoE or ompF or ompN or ompC | -
D-fructose transport via diffusion (extracellular to periplasm) | D-Fructose [extracellular space] <=> D-Fructose [periplasm] | several | - | phoE or ompF or ompN or ompC | -
L-fucose transport via diffusion (extracellular to periplasm) | L-Fucose [extracellular space] <=> L-Fucose [periplasm] | several | - | phoE or ompF or ompN or ompC | -
Fumarate transport via diffusion (extracellular to periplasm) | Fumarate [extracellular space] <=> Fumarate [periplasm] | several | - | phoE or ompF or ompN or ompC | -
Fusidic acid transport via diffusion (extracellular to periplasm) | Fusidic acid [extracellular space] <=> Fusidic acid [periplasm] | several | - | ompN or ompC or ompF or phoE | -
D-glucose 1-phosphate transport via diffusion | D-Glucose 1-phosphate [extracellular space] <=> D-Glucose 1-phosphate [periplasm] | several | - | phoE or ompF or ompN or ompC | -
Formate transport via diffusion (extracellular to periplasm) | Formate [extracellular space] <=> Formate [periplasm] | several | - | phoE or ompF or ompN or ompC | -
Glucose 6-phosphate transport via diffusion (extracellular to periplasm) | D-Glucose 6-phosphate [extracellular space] <=> D-Glucose 6-phosphate [periplasm] | several | - | phoE or ompF or ompN or ompC | -
Glycero-3-phosphocholine transport via diffusion (extracellular to periplasm) | Sn-Glycero-3-phosphocholine [extracellular space] <=> Sn-Glycero-3-phosphocholine [periplasm] | several | - | phoE or ompF or ompN or ompC | -
D-galactose 1-phosphate transport via diffusion (extracellular to periplasm) | Alpha-D-Galactose 1-phosphate [extracellular space] <=> Alpha-D-Galactose 1-phosphate [periplasm] | several | - | phoE or ompF or ompN or ompC | -
Beta D-galactose transport via diffusion (extracellular to periplasm) | Beta D-Galactose [extracellular space] <=> Beta D-Galactose [periplasm] | several | - | phoE or ompF or ompN or ompC | -
Copper (Cu+2) transport via diffusion (extracellular to periplasm) | Copper [extracellular space] <=> Copper [periplasm] | several | - | ompC or phoE or ompF or ompN | -
D-gluconate transport via diffusion (extracellular to periplasm) | D-Gluconate [extracellular space] <=> D-Gluconate [periplasm] | several | - | phoE or ompF or ompN or ompC | -
Glycero-3-phosphoethanolamine transport via diffusion (extracellular to periplasm) | Sn-Glycero-3-phosphoethanolamine [extracellular space] <=> Sn-Glycero-3-phosphoethanolamine [periplasm] | several | - | ompF or ompN or ompC or phoE | -
Glycerophoglycerol transport via diffusion (extracellular to periplasm) | Glycerophosphoglycerol [extracellular space] <=> Glycerophosphoglycerol [periplasm] | several | - | phoE or ompF or ompN or ompC | -
Glycero-3-phospho-1-inositol transport via diffusion (extracellular to periplasm) | Sn-Glycero-3-phospho-1-inositol [extracellular space] <=> Sn-Glycero-3-phospho-1-inositol [periplasm] | several | - | phoE or ompF or ompN or ompC | -
L-galactonate transport via diffusion (extracellular to periplasm) | L-Galactonate [extracellular space] <=> L-Galactonate [periplasm] | several | - | ompC or ompN or ompF or phoE | -
D-galactonate transport via diffusion (extracellular to periplasm) | D-Galactonate [extracellular space] <=> D-Galactonate [periplasm] | several | - | phoE or ompF or ompN or ompC | -
D-galactarte transport via diffusion (extracellular to periplasm) | D-Galactarate [extracellular space] <=> D-Galactarate [periplasm] | several | - | phoE or ompF or ompN or ompC | -
Glycerophosphserine transport via diffusion (extracellular to periplasm) | Glycerophosphoserine [extracellular space] <=> Glycerophosphoserine [periplasm] | several | - | phoE or ompF or ompN or ompC | -
Galactitol transport via diffusion (extracellular to periplasm) | Galactitol [extracellular space] <=> Galactitol [periplasm] | several | - | phoE or ompF or ompN or ompC | -
D-galacturonate transport via diffusion (extracellular to periplasm) | D-Galacturonate [extracellular space] <=> D-Galacturonate [periplasm] | several | - | phoE or ompF or ompN or ompC | -
Glycerol-3-phosphate transport via diffusion (extracellular to periplasm) | Glycerol 3-phosphate [extracellular space] <=> Glycerol 3-phosphate [periplasm] | several | - | phoE or ompF or ompN or ompC | -
D-galactose transport via diffusion (extracellular to periplasm) | D-Galactose [extracellular space] <=> D-Galactose [periplasm] | several | - | phoE or ompF or ompN or ompC | -
D-glycerate transport via diffusion (extracellular to periplasm) | (R)-Glycerate [extracellular space] <=> (R)-Glycerate [periplasm] | several | - | phoE or ompF or ompN or ompC | -
D-glucosamine 6-phosphate transport via diffusion (extracellular to periplasm) | D-Glucosamine 6-phosphate [extracellular space] <=> D-Glucosamine 6-phosphate [periplasm] | several | - | phoE or ompF or ompN or ompC | -
D-glucosamine transport via diffusion (extracellular to periplasm) | D-Glucosamine [extracellular space] <=> D-Glucosamine [periplasm] | several | - | phoE or ompF or ompN or ompC | -
Gamma-butyrobetaine transport via diffusion (extracellular to periplasm) | Gamma-butyrobetaine [extracellular space] <=> Gamma-butyrobetaine [periplasm] | several | - | phoE or ompF or ompN or ompC | -
Glycolate transport via diffusion (extracellular to periplasm) | Glycolate [extracellular space] <=> Glycolate [periplasm] | several | - | phoE or ompF or ompN or ompC | -
Glycerol transport via diffusion (extracellular to periplasm) | Glycerol [extracellular space] <=> Glycerol [periplasm] | several | - | phoE or ompF or ompN or ompC | -
GDP transport via diffusion (extracellular to periplasm) | GDP [extracellular space] <=> GDP [periplasm] | several | - | ompN or ompC or ompF or phoE | -
D-glucarate transport via diffusion (extracellular to periplasm) | D-Glucarate [extracellular space] <=> D-Glucarate [periplasm] | several | - | phoE or ompF or ompN or ompC | -
Glycine transport via diffusion (extracellular to periplasm) | Glycine [extracellular space] <=> Glycine [periplasm] | several | - | phoE or ompF or ompN or ompC | -
GMP transport via diffusion (extracellular to periplasm) | GMP [extracellular space] <=> GMP [periplasm] | several | - | ompN or ompC or phoE or ompF | -
D-glucuronate 1-phosphate transport via diffusion (extracellular to periplasm) | D-Glucuronate 1-phosphate [extracellular space] <=> D-Glucuronate 1-phosphate [periplasm] | several | - | phoE or ompF or ompN or ompC | -
Glutathione transport via diffusion (extracellular to periplasm) | Reduced glutathione [extracellular space] <=> Reduced glutathione [periplasm] | several | - | phoE or ompF or ompN or ompC | -

Subsystem: Transport, Outer Membrane Porin